Organism: Homo sapiens
Source: UniProt tissue, tissue

Members (2):
1. KRT31, KRT81

Category: Differentiating cortex of growing (anagen) hair